MNXR146359: Saccharopine dehydrogenase NADP L glutamate forming

Reaction: (S)-2-amino-6-oxohexanoate (MNXM1364547) + H(+) (MNXM1) + NADPH (MNXM738702) + L-glutamate (MNXM741173) = NADP(+) (MNXM5) + L-saccharopine (MNXM735171) + H2O (WATER)
Mass and charge balanced.
Compounds:
- (S)-2-amino-6-oxohexanoate (MNXM1364547; chebi:58321), C6H11NO3, charge 0, SMILES [NH3+][C@@H](CCCC=O)C(=O)[O-]
- H(+) (MNXM1; mnx:PROTON), H, charge 1, SMILES [H+]
- NADPH (MNXM738702; chebi:57783), C21H26N7O17P3, charge -4, SMILES NC(=O)C1=CN([C@@H]2O[C@H](COP(=O)([O-])OP(=O)([O-])OC[C@H]3O[C@@H](N4C=NC5=C4N=CN=C5N)[C@H](OP(=O)([O-])[O-])[C@@H]3O)[C@@H](O)[C@H]2O)C=CC1
- L-glutamate (MNXM741173; chebi:29985), C5H8NO4, charge -1, SMILES [NH3+][C@@H](CCC(=O)[O-])C(=O)[O-]
- NADP(+) (MNXM5; chebi:58349), C21H25N7O17P3, charge -3, SMILES NC(=O)C1=CC=C[N+]([C@@H]2O[C@H](COP(=O)([O-])OP(=O)([O-])OC[C@H]3O[C@@H](N4C=NC5=C4N=CN=C5N)[C@H](OP(=O)([O-])[O-])[C@@H]3O)[C@@H](O)[C@H]2O)=C1
- L-saccharopine (MNXM735171; chebi:57951), C11H19N2O6, charge -1, SMILES [NH3+][C@@H](CCCC[NH2+][C@@H](CCC(=O)[O-])C(=O)[O-])C(=O)[O-]
- H2O (WATER; mnx:WATER), H2O, charge 0, SMILES [H]O[H]
EC numbers: 1.5.1.10 (saccharopine dehydrogenase (NADP(+), L-glutamate-forming)); 1.5.1.9 (saccharopine dehydrogenase (NAD(+), L-glutamate-forming))

The same reaction in each source database:
- BiGG SACCD1 (Saccharopine dehydrogenase NADP L glutamate forming): H2O H2O + Nicotinamide adenine dinucleotide phosphate + L Saccharopine C11H19N2O6 = L-Glutamate + H+ + Nicotinamide adenine dinucleotide phosphate - reduced + L 2 Aminoadipate 6 semialdehyde C6H11NO3
- BiGG SACCD4m (Saccharopine dehydrogenase (NAD, L-glutamate forming), mitochondrial): L-Glutamate + H+ + Nicotinamide adenine dinucleotide phosphate - reduced + L 2 Aminoadipate 6 semialdehyde C6H11NO3 = H2O H2O + Nicotinamide adenine dinucleotide phosphate + L Saccharopine C11H19N2O6
- KEGG R02315 (N6-(L-1,3-dicarboxypropyl)-L-lysine:NADP+ oxidoreductase): N6-(L-1,3-Dicarboxypropyl)-L-lysine + NADP+ + H2O <=> L-Glutamate + L-2-Aminoadipate 6-semialdehyde + NADPH + H+
- MetaCyc RXN3O-127: L-saccharopine + NADP+ + H2O <= H+ + L-glutamate + (S)-2-amino-6-oxohexanoate + NADPH
- Rhea 10020: L-saccharopine + NADP(+) + H2O = (S)-2-amino-6-oxohexanoate + L-glutamate + NADPH + H(+)
- ModelSEED rxn01663 (N6-(L-1,3-Dicarboxypropyl)-L-lysine:NADP+ oxidoreductase; 6-N-(L-1,3-dicarboxypropyl)-L-lysine:NADP+ oxidoreductase (L-glutamate-forming); N6-(L-1,3-dicarboxypropyl)-L-lysine:NADP+ oxidoreductase (L-glutamate-forming); R02315; Saccharopine dehydrogenase [NADP+, L-glutamate-forming]; aminoadipate semialdehyde-glutamate reductase; aminoadipic semialdehyde-glutamate reductase; aminoadipic semialdehyde-glutamic reductase; epsilon-N-(L-glutaryl-2)-L-lysine:NAD+(P) oxidoreductase (L-2-aminoadipate-semialdehyde forming); saccharopine (nicotinamide adenine dinucleotide phosphate, glutamate-forming) dehydrogenase; saccharopine dehydrogenase (NADP+, L-glutamate-forming); saccharopine dehydrogenase (NADP, L-glutamate forming); saccharopine reductase): H2O + NADP + Saccharopine = NADPH + L-Glutamate + H+ + 2-Aminoadipate 6-semialdehyde
- ModelSEED rxn39333 (N6-(L-1,3-Dicarboxypropyl)-L-lysine:NADP+ oxidoreductase): H2O + NADP + Saccharopine = NADPH + L-Glutamate + H+ + Allysine
- VMH SACCD4: Water + Nicotinamide adenine dinucleotide phosphate + L-saccharopinate(1-) => Nicotinamide adenine dinucleotide phosphate - reduced + h + L-glutamate + L-allysine
- VMH SACCD4m: Water + Nicotinamide adenine dinucleotide phosphate + L-saccharopinate(1-) => h + Nicotinamide adenine dinucleotide phosphate - reduced + L-glutamate + L-allysine
